EC 1.3.1.83: geranylgeranyl diphosphate reductase (BRENDA)
Reaction: phytyl diphosphate + 3 NADP+ = geranylgeranyl diphosphate + 3 NADPH + 3 H+
Class: Oxidoreductases > Acting on the CH-CH group of donors > With NAD+ or NADP+ as acceptor
Synonyms: BchP, CHL P, ChlP, CT2256, geranylgeranyl reductase, GGPP reductase, LYL1, NADPH-dependent geranylgeranyl reductase, PpCHL P
BRENDA pathways: isoprenoid biosynthesis
KEGG pathways: Biosynthesis of secondary metabolites; Terpenoid backbone biosynthesis

Protein:
- Spinacia oleracea, Methanocaldococcus infernus, Streptomyces coelicolor, Sulfolobus acidocaldarius, Thermococcus nautili, Thermoplasma acidophilum, Oryza sativa [Soll 1983, Meadows 2018, Kimura 2018]
- reduction in enzyme activity in transgenic Nicotiana tabacum plants is accompanied by the reduction in total chlorophyll and tocopherol content and the accumulation of geranylgeranylated chlorophyll. The presence of geranylgeranylated chlorophyll has no influence on harvesting and transfer of light energy in either photosystem. However, the reduced tocopherol content of the thylakoid membrane is a limiting factor for defensive reactions to photo-oxidative stress; Nicotiana tabacum [Grasses 2001]
- A0A075WDX8; Archaeoglobus fulgidus, Archaeoglobus fulgidus DSM 8774 [Meadows 2018]
- bchP (Q8KAB0); Chlorobaculum tepidum [Gomez Maqueo Chew 2008]
- chlP (Q55087) (inactivation of the gene chlP encoding the enzyme in Synechocystis sp. PCC 6803. The resulting DELTAchlP mutant accumulates exclusively geranylgeranylated chlorophyll a instead of its phytylated analogue as well as low amounts of alpha-tocotrienol instead of alpha-tocopherol. Whereas the contents of chlorophyll and total carotenoids are decreased, abundance of phycobilisomes is increased in DELTAchlP cells. The mutant assembles functional photosystems I and II as judged from 77 K fluorescence and electron transport measurements. The mutant is unable to grow photoautotrophically due to instability and rapid degradation of the photosystems in the absence of added glucose. It is suggested that instability of the photosystems in DchlP is directly related to accumulation of geranylgeranylated chlorophyll a); Synechocystis sp. [Shpilyov 2005]
- CHLP (Q6Z2T6) (cv. Nipponbare); Oryza sativa Japonica Group [Wang 2014]
- CHLP (Q9CA67) (fragment; ecotype Columbia); Arabidopsis thaliana [Keller 1998]
- CHLP (Q9ZS34) (var. Samsun NN); Nicotiana tabacum [Tanaka 1999]
- LYL1 (U5LY03); Oryza sativa Japonica Group [Zhou 2013]
- MA_0692 (Q8TSV3); Methanosarcina acetivorans, Methanosarcina acetivorans DSM 2834 [Meadows 2018]
- Pyrfu_1493 (G0EHJ8); Pyrolobus fumarii, Pyrolobus fumarii DSM 11204 [Meadows 2018]
- Q6XJV3 (L. Batsch); Prunus persica [Giannino 2004]

Natural substrates and products:
- geranylgeranyl reductase catalyses the reduction of geranylgeranyl diphosphate to phytyl diphosphate required for synthesis of chlorophylls, phylloquinone and tocopherols; Synechocystis sp. [Shpilyov 2005]
- geranylgeranyl diphosphate + 3 NADPH + 3 H+ -> phytyl diphosphate + 3 NADP+; Oryza sativa Japonica Group, Sulfolobus acidocaldarius, Thermoplasma acidophilum, Streptomyces coelicolor, Methanocaldococcus infernus, Thermococcus nautili, Archaeoglobus fulgidus, Pyrolobus fumarii, Methanosarcina acetivorans, Pyrolobus fumarii DSM 11204, Methanosarcina acetivorans DSM 2834, Archaeoglobus fulgidus DSM 8774, Oryza sativa [Zhou 2013, Wang 2014, Meadows 2018, Kimura 2018]
- geranylgeranyl diphosphate + NADPH + H+ -> phytyl diphosphate + NADP+ (due to its multifunctionality and weak hydrophobicity, it is suggested that in plastids the same geranylgeranyl reductase is recruited into the chlorophyll, the tocopherol and the phylloquinone pathways. The geranylgeranyl reductase gene is up-regulated during etioplast to chloroplast and chloroplast to chromoplast development); Arabidopsis thaliana [Keller 1998]
- geranylgeranyl diphosphate + NADPH + H+ -> phytyl diphosphate + NADP+ (the transcription of geranylgeranyl diphosphate reductase is likely to be regulated during leaf development. Transcription is stimulated by light, but repressed by dark and cold stress. Geranylgeranyl diphosphate reductase expression is regulated by photosynthetic activity and is possibly involved in the defence response); Prunus persica [Giannino 2004]
- geranylgeranyl diphosphate + NADPH + H+ -> phytyl diphosphate + NADP+ (this enzyme P provides phytol for both tocopherol and chlorophyll synthesis); Nicotiana tabacum [Tanaka 1999]
- geranylgeranyl-chlorophyll + 3 NADPH + 3 H+ -> phytyl-chlorophyll + 3 NADP+ (reduction in enzyme activity in transgenic Nicotiana tabacum plants is accompanied by the reduction in total chlorophyll and tocopherol content and the accumulation of geranylgeranylated chlorophyll. The presence of geranylgeranylated chlorophyll has no influence on harvesting and transfer of light energy in either photosystem. However, the reduced tocopherol content of the thylakoid membrane is a limiting factor for defensive reactions to photo-oxidative stress); Nicotiana tabacum [Grasses 2001]

Substrates and products:
- geranylgeranyl diphosphate + NADPH + H+ -> phytyl diphosphate + NADP+; Arabidopsis thaliana, Nicotiana tabacum, Spinacia oleracea [Keller 1998, Tanaka 1999, Soll 1983]
- geranylgeranyl-bacteriochlorophyll a + 3 NADPH + 3 H+ -> phytyl-bacteriochlorophyll a + 3 NADP+; Arabidopsis thaliana [Keller 1998]

Cofactors:
- FAD (the enzyme has a FAD binding domain); Oryza sativa Japonica Group [Zhou 2013, Wang 2014]
- flavin; Sulfolobus acidocaldarius, Thermoplasma acidophilum, Streptomyces coelicolor, Methanocaldococcus infernus, Thermococcus nautili, Archaeoglobus fulgidus, Pyrolobus fumarii, Methanosarcina acetivorans [Meadows 2018]
- NADPH; Arabidopsis thaliana, Spinacia oleracea, Oryza sativa Japonica Group [Keller 1998, Soll 1983, Wang 2014]
- NADPH (dependent on); Oryza sativa Japonica Group [Zhou 2013]

Function:
- structural basis for recognition of a geranyl group by geranylgeranyl reductases, GGRs, overview; Thermoplasma acidophilum [Xu 2010]
- evolution (highly conserved regions of characterized geranylgeranyl reductases, GGRs, from archaea, plants, and bacteria, overview); Thermoplasma acidophilum [Xu 2010]
- malfunction (enzyme deficiency due to a recessive mutation G206S in gene CHLP leads to the yellow-green leaf mutant 502ys. The mutant exhibits reduced level of Chls, arrested development of chloroplasts, and retarded growth rate, phenotype, overview. The mutant phenotype is complemented by transformation with the wild-type gene); Oryza sativa Japonica Group [Wang 2014]
- malfunction (mass spectrometry reveals that cells deleted of HVO_1799 fail to fully reduce the isoprene chains of Hfx. volcanii membrane phospholipids and glycolipids. Likewise, the absence of HVO_1799 leads to a loss of saturation of the omega-position isoprene subunit of C55 and C60 dolichol phosphate, with the effect of HVO_1799 deletion being more pronounced with C60 dolichol phosphate than with C55 dolichol phosphate); Haloferax volcanii [Naparstek 2012]
- malfunction (the light-induced yellow leaf 1-1 (lyl1-1) mutant is hypersensitive to high-light and defective in the Chl synthesis. The mutation of LYL1 leads to conjugation of the majority of Chl molecules with an unsaturated geranylgeraniol side chain. The lyl1-1 mutant suffers from severe photooxidative damage and displays a drastic reduction in the levels of alpha-tocopherol and photosynthetic proteins. The yellowing of lyl1-1 mutant is caused by high-light stress. Mutant lyl1-1 phenotype, overview); Oryza sativa Japonica Group [Zhou 2013]
- metabolism (isoform GGR2 is involved in alpha-tocopherol synthesis in rice); Oryza sativa [Kimura 2018]
- metabolism (the enzyme is involved in the reduction step from Chl-geranylgeranylated (ChlGG) and geranylgeranyl diphosphate (GGPP) to Chl-phytol (ChlPhy) and phytyl diphosphate (PPP) in rice); Oryza sativa Japonica Group [Wang 2014]
- metabolism (the three-step hydrogenation of geranylgeranyl diphosphate into phytyl diphosphate, and Chl-geranylgeranylated (ChlGG) and Chl-phytol (ChlPhy) is catalyzed by NADPH-dependent geranylgeranyl reductase. ENzyme LYL1 protects against lipid peroxidation and reactive oxygen species, ROS); Oryza sativa Japonica Group [Zhou 2013]
- physiological function (DGGR catalyzes a critical step in the biosynthesis of archaeal membrane lipids. The saturation of hydrocarbon chains confers the ability to resist hydrolysis and oxidation and helps archaea withstand extreme conditions); Thermoplasma acidophilum [Xu 2010]
- physiological function (geranylgeranyl reductase (CHL P) catalyzes the reduction of geranylgeranyl diphosphate to phytyl diphosphate, and provides phytol for both Chlorophyll (Chl) and tocopherol synthesis. The enzyme is involved in the reduction step from Chl-geranylgeranylated (ChlGG) and geranylgeranyl diphosphate (GGPP) to Chl-phytol (ChlPhy) and phytyl diphosphate (PPP) in rice); Oryza sativa Japonica Group [Wang 2014]
- physiological function (the enzyme is involved in the reduction step from Chl-geranylgeranylated (ChlGG) and geranylgeranyl diphosphate (GGPP) to Chl-phytol (ChlPhy) and phytyl diphosphate (PPP) in rice. Enzyme LYL1 also plays an important role in response to high-light in rice); Oryza sativa Japonica Group [Zhou 2013]

Expression:
- down-regulated (LYL1 is induced by light and suppressed by darkness which is consistent with its potential biological functions); Oryza sativa Japonica Group [Zhou 2013]
- up-regulated (LYL1 is induced by light and suppressed by darkness which is consistent with its potential biological functions); Oryza sativa Japonica Group [Zhou 2013]

Localisation:
- chloroplast; Spinacia oleracea, Oryza sativa Japonica Group [Soll 1983, Wang 2014]
- membrane; Spinacia oleracea [Soll 1983]
- thylakoid membrane; Spinacia oleracea [Soll 1983]

Source tissue:
- geranylgeranyl diphosphate reductase mRNA is not revealed in shoot apical meristems; Prunus persica [Giannino 2004]
- bran; Oryza sativa [Kimura 2018]
- callus; Oryza sativa [Kimura 2018]
- flag leaf; Oryza sativa [Kimura 2018]
- flower (the geranylgeranyl diphosphate reductase message is abundant in chlorophyll-containing tissues and flower organs, but barely detected in the roots and mesocarp of ripening fruits, suggesting that transcription is related to plastid types and maturation); Prunus persica [Giannino 2004]
- leaf; Oryza sativa Japonica Group, Oryza sativa [Wang 2014, Kimura 2018]
- leaf (the geranylgeranyl diphosphate reductase mRNA is abundant in chlorophyll-containing tissues and flower organs, but barely detected in the roots and mesocarp of ripening fruits, suggesting that transcription is related to plastid types and maturation. mRNA is spread thoroughly in leaf cells during the early stages and is located mainly in the palisade of mature leaves, which exhibit higher transcript levels than young ones. Hence, the transcription of geranylgeranyl diphosphate reductase is likely to be regulated during leaf development. Transcription is stimulated by light, but repressed by dark and cold stress. In wounded leaves, the message decreases, but recovers rapidly, whereas in curled leaves, a reduction in gene expression is related to leaf damage intensity); Prunus persica [Giannino 2004]
- leaf sheath; Oryza sativa [Kimura 2018]
- seedling; Oryza sativa Japonica Group, Oryza sativa [Zhou 2013, Wang 2014, Kimura 2018]

Variants:
- analysis of properties and phenotype of mutant lyl1-1, the mutation of LYL1 leads to an accumulation of Chl intermediates and a deficiency of alpha-tocopherol, overview. The C-to-T substitution results in a change from an alanine residue to valine in the encoded protein in lyl1-1. Enzyme knockout by RNA interference, phenotype of a 3-week-old RNAi transgenic plant; Oryza sativa Japonica Group [Zhou 2013]
- G206S (naturally occuring mutation, the phenotype of the 502ys mutant is controlled by a recessive mutation in a nuclear gene on the long arm of rice chromosome 2, map-based cloning. The mutant phenotype is complemented by transformation with the wild-type gene); Oryza sativa Japonica Group [Wang 2014]

Subunits:
- x * 45000, calculated from amino acid sequence; Thermoplasma acidophilum, Methanocaldococcus infernus, Methanosarcina acetivorans [Meadows 2018]
- x * 46000, calculated from amino acid sequence; Thermococcus nautili [Meadows 2018]
- x * 47000, SDS-PAGE; Arabidopsis thaliana [Keller 1998]
- x * 47000, calculated from amino acid sequence; Streptomyces coelicolor [Meadows 2018]
- x * 50000, about, sequence calculation; Oryza sativa Japonica Group [Zhou 2013]
- x * 52000, calculated from amino acid sequence; Sulfolobus acidocaldarius [Meadows 2018]
- x * 53000, calculated from amino acid sequence; Pyrolobus fumarii [Meadows 2018]

Molecular weight:
- 47000 Da (calculated from sequence); Arabidopsis thaliana [Keller 1998]
- 51680 Da (protein that harbours a transit peptide for cytoplasm-to-chloroplast transport, calculated from sequence); Prunus persica [Giannino 2004]

pH optimum:
- 7.6 (assay at); Arabidopsis thaliana [Keller 1998]

Temperature optimum:
- 30 °C (assay at); Arabidopsis thaliana [Keller 1998]

Cloning:
- expressed in Escherichia coli BL21(DE3) cells; Sulfolobus acidocaldarius, Thermoplasma acidophilum, Streptomyces coelicolor, Methanocaldococcus infernus, Thermococcus nautili, Archaeoglobus fulgidus, Pyrolobus fumarii, Methanosarcina acetivorans [Meadows 2018]
- gene CHLP, DNA and amino acid sequence determination and analysis, map-based cloning and fine mapping of the 502ys locus, sequence comparisons and phylogenetic tree; Oryza sativa Japonica Group [Wang 2014]
- gene LYL1, map-based cloning of LYL1, phylogenetic analysis, quantitative real-time PCR enzyme expression analysis; Oryza sativa Japonica Group [Zhou 2013]
- geranylgeranyl reductase expressed in Escherichia coli sequentially catalyzes the reduction of geranylgeranyl-chlorophyll a into phytyl-chlorophyll a as well as the reduction of free geranylgeranyl diphosphate into phytyl diphosphate; Arabidopsis thaliana [Keller 1998]
- the coding region of a truncated CHL P peptide (amino acid residues 50464) is fused in frame behind the initiation codon into an Escherichia coli expression vector, Chl P expression in CHL P-deficient transgenic plants under two different light intensities; Nicotiana tabacum [Tanaka 1999]

Names used:
- BchP; Chlorobaculum tepidum [Gomez Maqueo Chew 2008]
- CHL P; Nicotiana tabacum, Oryza sativa Japonica Group [Tanaka 1999, Grasses 2001, Wang 2014]
- ChlP; Synechocystis sp., Oryza sativa Japonica Group [Shpilyov 2005, Wang 2014]
- CT2256; Chlorobaculum tepidum [Gomez Maqueo Chew 2008]
- geranylgeranyl reductase; Synechocystis sp., Nicotiana tabacum, Oryza sativa Japonica Group, Sulfolobus acidocaldarius, Thermoplasma acidophilum, Streptomyces coelicolor, Methanocaldococcus infernus, Thermococcus nautili, Archaeoglobus fulgidus, Pyrolobus fumarii, Methanosarcina acetivorans, Oryza sativa [Shpilyov 2005, Tanaka 1999, Zhou 2013, Wang 2014, Meadows 2018, Kimura 2018]
- GGPP reductase; Spinacia oleracea [Soll 1983]
- GGR; Sulfolobus acidocaldarius, Thermoplasma acidophilum, Streptomyces coelicolor, Methanocaldococcus infernus, Thermococcus nautili, Archaeoglobus fulgidus, Pyrolobus fumarii, Methanosarcina acetivorans [Meadows 2018]
- GGR2; Oryza sativa [Kimura 2018]
- LYL1; Oryza sativa Japonica Group [Zhou 2013]
- NADPH-dependent geranylgeranyl reductase; Oryza sativa Japonica Group [Zhou 2013]
- PpCHL P; Prunus persica [Giannino 2004]

References:
[Shpilyov 2005] Shpilyov, A.V.; Zinchenko, V.V.; Shestakov, S.V.; Grimm, B.; Lokstein, H. Inactivation of the geranylgeranyl reductase (ChlP) gene in the cyanobacterium Synechocystis sp. PCC 6803 (2005), Biochim. Biophys. Acta, 1706, 195-203.
[Keller 1998] Keller, Y.; Bouvier, F.; dHarlingue, A.; Camara, B. Metabolic compartmentation of plastid prenyllipid biosynthesis - evidence for the involvement of a multifunctional geranylgeranyl reductase (1998), Eur. J. Biochem., 251, 413-417.
[Gomez Maqueo Chew 2008] Gomez Maqueo Chew, A.; Frigaard, N.U.; Bryant, D.A. Identification of the bchP gene, encoding geranylgeranyl reductase in Chlorobaculum tepidum (2008), J. Bacteriol., 190, 747-749.
[Giannino 2004] Giannino, D.; Condello, E.; Bruno, L.; Testone, G.; Tartarini, A.; Cozza, R.; Innocenti, A.M.; Bitonti, M.B.; Mariotti, D. The gene geranylgeranyl reductase of peach (Prunus persica [L.] Batsch) is regulated during leaf development and responds differentially to distinct stress factors (2004), J. Exp. Bot., 55, 2063-2073.
[Tanaka 1999] Tanaka, R.; Oster, U.; Kruse, E.; Rudiger, W.; Grimm, B. Reduced activity of geranylgeranyl reductase leads to loss of chlorophyll and tocopherol and to partially geranylgeranylated chlorophyll in transgenic tobacco plants expressing antisense RNA for geranylgeranyl reductase (1999), Plant Physiol., 120, 695-704.
[Soll 1983] Soll, J.; Schultz, G.; Rudiger, W.; Benz, J. Hydrogenation of geranylgeraniol: two pathways exist in spinach chloroplasts (1983), Plant Physiol., 71, 849-854.
[Grasses 2001] Grasses, T.; Grimm, B.; Koroleva, O.; Jahns, P. Loss of alpha-tocopherol in tobacco plants with decreased geranylgeranyl reductase activity does not modify photosynthesis in optimal growth conditions but increases sensitivity to high-light stress (2001), Planta, 213, 620-628.
[Xu 2010] Xu, Q.; Eguchi, T.; Mathews, I.I.; Rife, C.L.; Chiu, H.J.; Farr, C.L.; Feuerhelm, J.; Jaroszewski, L.; Klock, H.E.; Knuth, M.W.; Miller, M.D.; Weekes, D.; Elsliger, M.A.; Deacon, A.M.; Godzik, A.; Lesley, S.A.; Wilson, I.A. Insights into substrate specificity of geranylgeranyl reductases revealed by the structure of digeranylgeranylglycerophospholipid reductase, an essential enzyme in the biosynthesis of archaeal membrane lipids (2010), J. Mol. Biol., 404, 403-417.
[Naparstek 2012] Naparstek, S.; Guan, Z.; Eichler, J. A predicted geranylgeranyl reductase reduces the omega-position isoprene of dolichol phosphate in the halophilic archaeon, Haloferax volcanii (2012), Biochim. Biophys. Acta, 1821, 923-933.
[Zhou 2013] Zhou, Y.; Gong, Z.; Yang, Z.; Yuan, Y.; Zhu, J.; Wang, M.; Yuan, F.; Wu, S.; Wang, Z.; Yi, C.; Xu, T.; Ryom, M.; Gu, M.; Liang, G. Mutation of the light-induced yellow leaf 1 gene, which encodes a geranylgeranyl reductase, affects chlorophyll biosynthesis and light sensitivity in rice (2013), PLoS ONE, 8, e75299 .
[Wang 2014] Wang, P.; Li, C.; Wang, Y.; Huang, R.; Sun, C.; Xu, Z.; Zhu, J.; Gao, X.; Deng, X.; Wang, P. Identification of a Geranylgeranyl reductase gene for chlorophyll synthesis in rice (2014), SpringerPlus, 3, 201 .
[Meadows 2018] Meadows, C.; Mingardon, F.; Garabedian, B.; Baidoo, E.; Benites, V.; Rodrigues, A.; Abourjeily, R.; Chanal, A.; Lee, T. Discovery of novel geranylgeranyl reductases and characterization of their substrate promiscuity (2018), Biotechnol. Biofuels, 11, 340 .
[Kimura 2018] Kimura, E.; Abe, T.; Murata, K.; Kimura, T.; Otoki, Y.; Yoshida, T.; Miyazawa, T.; Nakagawa, K. Identification of OsGGR2, a second geranylgeranyl reductase involved in alpha-tocopherol synthesis in rice (2018), Sci. Rep., 8, 1870 .